Relations between molecules in a Homo sapiens pathway from Biofactoid.
Pathway Commons derived these pairs by rule from the database's reactions. Any PMIDs belong to those reactions, and may not test the pair.

Each of CUL1, FBXO5, SKP1 changes the state of RAD51.
CHEK1 controls phosphorylation of RAD51 [PMID 15665856, 18317453, 34197606, 36692427].
Found in complexes with one another: CUL1, FBXO5, SKP1 [PMID 9736735, 9990852, 10097128, 10230406, 10471509, 10644755 and 100 more].
BRCA2 interacts with RAD51 [PMID 9126738, 9405383, 9523196, 9560268, 9774970, 9811893 and 56 more].

Genes (6): BRCA2, CHEK1, CUL1, FBXO5, RAD51, SKP1

Pathway: The F-Box Domain-Dependent Activity of EMI1 Regulates PARPi Sensitivity in Triple-Negative Breast Cancers.